enabled by srgap2 Drer
Organism: Danio rerio
Type: Gene Ontology causal activity model

Activities:
1. activity of srgap2 [mutant phenotype: PMID 29242313]
   part of: podocyte development [PMID 29242313]

Gene products: srgap2